Myxalamid biosynthetic gene cluster (DoBISCUIT)

Organism: Allostigmatella aurantiaca; strain Sga15

Genes, in cluster order
- Myxa_00010 (AF319998 1306-2, -): putative aspartokinase putative aspartate kinase. 5.1 general function
- hutH (Myxa_00020, AF319998 1363-2895, +): putative histidine ammonia-lyase putative histidase. 5.1 general function; EC 4.3.1.3
  note: ORF2
  PMID 11182319: Novel features in a combined polyketide synthase/non-ribosomal peptide synthetase: the myxalamid biosynthetic gene cluster of the myxobacterium Stigmatella aurantiaca Sga15. (Chem Biol. , 2001) Curator's comment: myxalamid生合成gene clusterの配列解析報告。 ORF2: histidine ammonia-lyase ORF2のmutantを作成することができなかった。これはORF2をコードする遺伝子が成長のために不可欠で、myxalamid生合成に関与していないことを示す。 Related Reference ACC P10944 PmId PMID 2454913: ( , ) Curator's comment: Blast 93rd, id46%, 1e-125 Bacillus subtilis_hutH Histidine ammonia-lyase(EC 4.3.1.3) クローニングと活性の確認が行われている。
- mxaA (Myxa_00030, AF319998 7822-3275, -): non-ribosomal peptide synthetase. alanine; 1.2 NRPS
  note: non-ribosomal peptide synthetase; contains a condensing, adenylation, and PCP reductase domains
  modules and substrates: 8
  domain order (lower case is inactive): C - A - PCP - R
  PMID 11182319: Novel features in a combined polyketide synthase/non-ribosomal peptide synthetase: the myxalamid biosynthetic gene cluster of the myxobacterium Stigmatella aurantiaca Sga15. (Chem Biol. , 2001) PMID 26235055: Comprehensive Structural and Biochemical Analysis of the Terminal Myxalamid Reductase Domain for the Engineered Production of Primary Alcohols. (Chem Biol. , 2015) Curator's comment: [PMID: 11182319](2001) myxalamid生合成gene clusterの報告。 MxaA: NRPS domains (Condensation, adenylation, PCP, reduction) MxaAはPKS module 1-7で形成されたaglyconeにalanineを伸長させるNRPS。 mxaAのinactivationでmyxalamidsは産生されなくなる。 TE domainではなくR domainがC末に存在し、これによってthioesterが還元されてaldehyde、またはさらに還元されたalcoholとしてPCPから放出されることが考えられる。 Myxalamidは末端に2-amino-propanol構造を持ち、このcluster周辺にはaldehyde→alcoholへの還元を担うoxidoreductases候補が見当たらないので、2段階の還元をMxaAが担うことが予想されるが、gene cluster以外でコードされる遺伝子によって還元される可能性も否定できない。 --- [PMID: 26235055](2015) R domainについての調査報告。
- mxaB2 (Myxa_00040, AF319998 11520-7819, -): polyketide synthase. 1.1 PKS
  note: PKS; ketosynthase; acyltransferase
  modules and substrates: 7; er
  domain order (lower case is inactive): DH - KR - ACP
  PMID 11182319: Novel features in a combined polyketide synthase/non-ribosomal peptide synthetase: the myxalamid biosynthetic gene cluster of the myxobacterium Stigmatella aurantiaca Sga15. (Chem Biol. , 2001) Curator's comment: myxalamid生合成gene clusterの報告。 MxaB2: PKS domains (DH, ER, KR, ACP) mxaB2はmodule 7の-DH-er-KR-ACP domainのみをコード。 残りのKS-AT-はMyxa_00050 mxaB1にある。 UniProt登録でmxaB1とB2が逆になっている。 本文中でもやや混乱あり。Table1, Fig4から採用した。
- mxaB1 (Myxa_00050, AF319998 14303-11487, -): polyketide synthase. 1.1 PKS
  note: PKS; dehydratase; enoylreductase; ketoreductase; ACP
  modules and substrates: 7 methylmalonyl-CoA; not conserved YASHS(Y->V)
  domain order (lower case is inactive): KS - AT
  PMID 11182319: Novel features in a combined polyketide synthase/non-ribosomal peptide synthetase: the myxalamid biosynthetic gene cluster of the myxobacterium Stigmatella aurantiaca Sga15. (Chem Biol. , 2001) Curator's comment: myxalamid生合成gene clusterの報告。 MxaB1: PKS domains (KS, AT) mxaB1はmodule 7のKS-AT domainのみをコード。 残りはMyxa_00040 mxaB2にある。 UniProt登録でmxaB1とB2が逆になっている。 本文中でもやや混乱あり。Table1, Fig4を採用した。
- mxaC (Myxa_00060, AF319998 29878-14300, -): polyketide synthase. 1.1 PKS
  note: PKS; modules 1,2 and 3 contain KS, AT, DH, KR, and ACP regions
  modules and substrates: 4 malonyl-CoA; not conserved HAFHS; 5 malonyl-CoA; not conserved HAFHS(H->Y); 6 malonyl-CoA
  domain order (lower case is inactive): KS - AT - DH - KR - ACP - KS - AT - KR - ACP - KS - AT - DH - KR - ACP
  PMID 11182319: Novel features in a combined polyketide synthase/non-ribosomal peptide synthetase: the myxalamid biosynthetic gene cluster of the myxobacterium Stigmatella aurantiaca Sga15. (Chem Biol. , 2001) Curator's comment: myxalamid生合成gene clusterの報告。 MxaC: PKS domains (Module 4: KS, AT, DH, KR, ACP) (Module 5: KS, AT, KR, ACP) (Module 6: KS, AT, DH, KR, ACP) mxaCはmodule 4-6をコード。 mxaCのinactivationでmyxalamidsは産生されなくなる。 mxaCでコードされるmodule 5は必要なDH domainを欠いており、このためにMxaEのDH domainが使用されるかもしれない。 系統樹やalignmentでAT domainの解析を試みているが、例外的なmotifと基質特異性の関連を導くのは無理で、構造解析が必要だとしている。
- mxaD (Myxa_00070, AF319998 35411-29889, -): polyketide synthase. 1.1 PKS
  note: PKS; contains KS, AT, DH, KR, ACP regions
  modules and substrates: 3 methylmalonyl-CoA; not conserved YASHS(Y->V)
  domain order (lower case is inactive): KS - AT - DH - KR - ACP
  PMID 11182319: Novel features in a combined polyketide synthase/non-ribosomal peptide synthetase: the myxalamid biosynthetic gene cluster of the myxobacterium Stigmatella aurantiaca Sga15. (Chem Biol. , 2001) Curator's comment: myxalamid生合成gene clusterの報告。 MxaD: PKS domains (KS, AT, DH, KR, ACP) mxaDはmodule 3をコード。
- mxaE (Myxa_00080, AF319998 41067-35479, -): polyketide synthase. 1.1 PKS
  note: PKS; contains KS, AT, DH, KR, and ACP regions
  modules and substrates: 2 methylmalonyl-CoA; not conserved YASHS(Y->V)
  domain order (lower case is inactive): KS - AT - dh - KR - ACP
  PMID 11182319: Novel features in a combined polyketide synthase/non-ribosomal peptide synthetase: the myxalamid biosynthetic gene cluster of the myxobacterium Stigmatella aurantiaca Sga15. (Chem Biol. , 2001) Curator's comment: myxalamid生合成gene clusterの報告。 MxaE: PKS domains (KS, AT, DH, KR, ACP) mxaEはmodule 2をコード。 DH domainは典型的なcore regionを持つが、産物の組み立てには不要なのでinactiveであると想定される。 mxaCでコードされるmodule 5は必要なDH domainを欠いており、このためにMxaEのDH domainが使用されるかもしれない。
- mxaF (Myxa_00090, AF319998 48170-41064, -): polyketide synthase. 1.1 PKS
  note: PKS; ACP loading; contains KS; AT, DH, KR, and ACP regions
  modules and substrates: 0; 1; 2-methylbutyryl-CoA for Myxalamid A; isobutyryl-CoA for Myxalamid B; propionyl-CoA for Myxalamid C; acetyl-CoA for Myxalamid D; methylmalonyl-CoA; not conserved YASHS(Y->V)
  domain order (lower case is inactive): ACP - KS - AT - AT - DH - KR - ACP
  PMID 11182319: Novel features in a combined polyketide synthase/non-ribosomal peptide synthetase: the myxalamid biosynthetic gene cluster of the myxobacterium Stigmatella aurantiaca Sga15. (Chem Biol. , 2001) PMID 17955482: Mutasynthesis-derived myxalamids and origin of the isobutyryl-CoA starter unit of myxalamid B. (Chembiochem. , 2007) Curator's comment: [PMID: 11182319](2001) myxalamid生合成gene clusterの報告。 MxaF: PKS domains (ACP-L, KS, AT-L, AT-1, DH, KR, ACP2) mxaFはloading + module 1をコード。 mxaFのinactivationでmyxalamidsは産生されなくなる。 module 1 AT domainは2つある。 1つめのAT domain(AT-L)はmyxalamid A-Dの生合成のために異なるstarter unitを認識する。 myxalamid A: 2-methylbutyrate myxalamid B: isobutyrate myxalamid C: propionate myxalamid D: acetate これらを結合するのはloading moduleのACP-L. -- [PMID:17955482](2007) Myxococcus xanthus由来のmyxalamid生合成gene clusterの同定論文。 M. xanthus and Stigmatella aurantiacaのbkd mutantsからnew myxalamidsとmyxalamid Bを検出。 bkdは、isoleucine and valineから、myxalamid A and Bのstarter unitである2-methyl-butyryl-CoA and isobutyryl-CoAへの触媒をするbranched-chain ketoacid dehydrogenaseをコードする。 この結果からbkd mutantでのisobutyryl-CoAの起源を調査。 M. xanthus bkd mutantではvalineから生じるが、S. aurantiacaではiso-odd fatty acidsのalpha-oxidationに由来する。
- Myxa_00100 (AF319998 48435-49295, +): putative hydrolase. 5.1 general function
  note: ORF3
  PMID 11182319: Novel features in a combined polyketide synthase/non-ribosomal peptide synthetase: the myxalamid biosynthetic gene cluster of the myxobacterium Stigmatella aurantiaca Sga15. (Chem Biol. , 2001) Curator's comment: myxalamid生合成gene clusterの配列解析報告。 ORF3: acetyl-transferase ORF3はacetyl-transferasesに類似性あり。 mxaFと分かれて転写され、tandem promotorがmxaFとの間の264bp gap内にある。 myxalamid生合成における役割は不明。 Related Reference ACC P00632 PmId PMID 3003031: Cloning and expression of Acinetobacter calcoaceticus catBCDE genes in Pseudomonas putida and Escherichia coli. (J Bacteriol. , 1986) PMID 1158871: Beta-ketoadipate enol-lactone hydrolases I and II from Acinetobacter calcoaceticus. (J Biol Chem. , 1975) PMID 670169: Homologous amino acid sequences in enzymes mediating sequential metabolic reactions. (J Biol Chem. , 1978) Curator's comment: 375th(P00632) 30%, 6e-08 Acinetobacter sp._catD 3-oxoadipate enol-lactonase 2(EC 3.1.1.24) PMID:9811637よりAcinetobacter calcoaceticus→Acinetobacter sp.に変更(Acinetobacter sp. strain ADP1 is synonymously called Acinetobacter sp. strain BD413 and was formerly classified as Acinetobacter calcoaceticus ADP1.) CATALYTIC ACTIVITY: 3-oxoadipate enol-lactone + H2O = 3-oxoadipate. PATHWAY: Catabolism of catechol to succinate and acetyl-CoA in the beta-ketoadipate pathway; fourth step.
- Myxa_00110 (AF319998 49736-49377, -): putative transcriptional regulator. 4.1 transcriptional regulator

PKS Type: PKS-NRPS hybrid
Starter Unit: Myxalamid A: 2-methylbutyryl-CoA, Myxalamid B: isobutyryl-CoA, Myxalamid C: propionyl-CoA, Myxalamid D: acetyl-CoA
Chain Length: 8
Sugar Unit: none
Classification: Linear Polyene, Peptide-Polyketide Hybrid
Activity: Antifungal, Antibacterial
Composition: Myxalamid A: C26H41NO3, Myxalamid B: C25H39NO3, Myxalamid C: C24H37NO3, Myxalamid D: C23H35NO3, Myxalamid

References
Novel features in a combined polyketide synthase/non-ribosomal peptide synthetase: the myxalamid biosynthetic gene cluster of the myxobacterium Stigmatella aurantiaca Sga15. Silakowski B, Nordsiek G, Kunze B, Blocker H, Muller R. Chem Biol. 8 (2001) 59-69, PMID 11182319
Mutasynthesis-derived myxalamids and origin of the isobutyryl-CoA starter unit of myxalamid B. Bode HB, Meiser P, Klefisch T, Cortina NS, Krug D, Gohring A, Schwar G, Mahmud T, Elnakady YA, Muller R. Chembiochem. 8 (2007) 2139-44, PMID 17955482
Comprehensive Structural and Biochemical Analysis of the Terminal Myxalamid Reductase Domain for the Engineered Production of Primary Alcohols. Barajas JF, Phelan RM, Schaub AJ, Kliewer JT, Kelly PJ, Jackson DR, Luo R, Keasling JD, Tsai SC. Chem Biol. 22 (2015) 1018-29, PMID 26235055